Regulator: 4-amino-5-fluoro-3-[5-(4-methyl-1-piperazinyl)-1,3-dihydrobenzimidazol-2-ylidene]-2-quinolinone
Type: chemical
Organism: Homo sapiens
Identifier: CHEBI:91395

Targets:
1. 4-amino-5-fluoro-3-[5-(4-methyl-1-piperazinyl)-1,3-dihydrobenzimidazol-2-ylidene]-2-quinolinone (chemical) down-regulates the activity of FGFR3 by chemical inhibition. PMID 22037378
2. 4-amino-5-fluoro-3-[5-(4-methyl-1-piperazinyl)-1,3-dihydrobenzimidazol-2-ylidene]-2-quinolinone (chemical) down-regulates the activity of FLT3 by chemical inhibition. PMID 22037378
3. 4-amino-5-fluoro-3-[5-(4-methyl-1-piperazinyl)-1,3-dihydrobenzimidazol-2-ylidene]-2-quinolinone (chemical) down-regulates FLT3 by chemical inhibition. Other
4. 4-amino-5-fluoro-3-[5-(4-methyl-1-piperazinyl)-1,3-dihydrobenzimidazol-2-ylidene]-2-quinolinone (chemical) down-regulates KIT by chemical inhibition. Other